guanine and guanosine salvage III

Organisms with evidence: Escherichia coli K-12 substr. MG1655, Helianthus tuberosus, Mycoplasma pneumoniae M129
Source: MetaCyc

Reaction steps:
1. guanosine + ATP => H+ + GMP + ADP (EC 2.7.1.73; GUANOSINEKIN-RXN)
   enzyme: guanosine kinase [Escherichia coli], encoded by gsk (b0477); cofactors: K+, Mg2+; activated by ATP, dTMP, CMP, UMP; inhibited by GMP (competitive), GTP (competitive), GDP (noncompetitive), Zn2+, GDP, ADP, Cu2+; located in cytosol
   enzyme: guanosine kinase, gene not recorded; cofactors: Mg2+, K+; inhibited by GTP, GDP, inosine, GMP

Genes (1): gsk

Identifier: PWY-6618
Pathway class: Guanine and Guanosine Salvage
Part of: superpathway of guanine and guanosine salvage
Linked pathways: guanosine -> guanosine nucleotides degradation III
Expected taxonomic range: Archaea; Viridiplantae; Bacteria
References: PMID 10879466

Summary:
Guanosine nucleotides can be synthesized de novo. In that route GMP (GMP) is synthesized via IMP (IMP) and XMP (XMP), which is converted to GMP by the action of GMP synthetase, an enzyme that can use either glutamine or ammonia as substrate (see superpathway of guanosine nucleotides de novo biosynthesis II). Note that the free base guanine or the ribonucleoside guanosine are not produced via the de novo pathway.

Many organisms can also recycle guanosine nucleotides by a combination of degradation and salvage pathways. The degradation pathway is responsible for the degradation of the nucleotides to the nucleoside guanosine and the base guanine, which can be further degraded via xanthine and urate, and eventually catabolized to basic building blocks (see superpathway of guanosine nucleotides degradation (plants)).

However, both guanosine and guanine can be salvaged by certain enzymes, and be converted back to nucleotide form.

The enzyme inosine-guanosine kinase (EC 2.7.1.73), which has been studied in Escherichia coli, can phosphorylate guanosine directly to the mono-nucleotide GMP. Even though genes encoding this enzyme have been identified only in bacteria and archaea [PMID 10879466], this activity has also been reported for artichoke, Helianthus tuberosus [Combes89].

Other routes from guanosine to GMP are described in guanine and guanosine salvage and guanine and guanosine salvage II.

Either of these routes enables the organism to salvage the degradation products of guanosine nucleotides, and recycle them back to nucleotide form.
